# hsa-miR-3137

Organism: Homo sapiens
Source: miRTarBase
Content: experimentally tested microRNA to target interactions; genes are those of the organism named

Weak evidence from HITS-CLIP, PMID 19536157 (4):
COL5A3, FAM131B, FLVCR1, IL6ST

Weak evidence from HITS-CLIP, PMID 23313552 (5):
- MTMR12 (myotubularin related protein 12)
- SLX4IP (SLX4 interacting protein)
- RNF115 (ring finger protein 115)
- HNRNPA1 (heterogeneous nuclear ribonucleoprotein A1)
- HNRNPA1L2 (heterogeneous nuclear ribonucleoprotein A1 like 2)

Weak evidence from HITS-CLIP, PMID 23824327 (12):
- SEC23IP (SEC23 interacting protein)
- SLC25A32 (solute carrier family 25 member 32)
- RASL11B (RAS like family 11 member B)
- KSR2 (kinase suppressor of ras 2)
- SPIRE2 (spire type actin nucleation factor 2)
- CALCOCO2 (calcium binding and coiled-coil domain 2)
- PEAK3 (PEAK family member 3)
- TNNC1 (troponin C1, slow skeletal and cardiac type)
- LRCH3 (leucine rich repeats and calponin homology domain containing 3)
- ZNF383 (zinc finger protein 383)
- TMEM178B (transmembrane protein 178B)
- UBE2N (ubiquitin conjugating enzyme E2 N)

Weak evidence from HITS-CLIP, PMID 27418678 (3):
- TNC (tenascin C)
- TSPAN31 (tetraspanin 31)
- NCF1 (neutrophil cytosolic factor 1)

Weak evidence from PAR-CLIP, PMID 20371350 (5):
BTG2, GJD2, RACGAP1, RUNX3, VAMP8

Weak evidence from PAR-CLIP, PMID 21572407 (5):
- TMEM101 (transmembrane protein 101)
- ZIC5 (Zic family zinc finger 5)
- CDK4 (cyclin dependent kinase 4)
- TBX4 (T-box transcription factor 4)
- CDS2 (CDP-diacylglycerol synthase 2)

Weak evidence from PAR-CLIP, PMID 22012620 (4):
MAPK14, GALNT3, GYPA, STARD4

Weak evidence from PAR-CLIP, PMID 22100165 (7):
- PSTK (phosphoseryl-tRNA kinase)
- AKAP12 (A-kinase anchoring protein 12)
- NPTX2 (neuronal pentraxin 2)
- PIP4K2C (phosphatidylinositol-5-phosphate 4-kinase type 2 gamma)
- NBPF3 (NBPF member 3)
- RNF20 (ring finger protein 20)
- PPP1R15B (protein phosphatase 1 regulatory subunit 15B)

Weak evidence from PAR-CLIP, PMID 23446348 (2):
CREBRF, ZNF280B

Weak evidence from PAR-CLIP, PMID 23592263 (4):
CEBPD, MIER1, SOCS5, ZBTB34

Weak evidence from PAR-CLIP, PMID 24398324 (1):
DNAJB6

Weak evidence from PAR-CLIP, PMID 26701625 (3):
SEC61A1 TNRC18 PRR14L
